Possible Homo sapiens genes, matched automatically to the figure's text: RASA1, RGS6, PAEP, PREP, PTPN22, CTRL, CALCR, SLC31A1, CCDC174, MAL, MRTFA, TIRAP

Caption: Metabolic flux distributions in the central metabolic pathways of the Ctrl and ΔndhF1 strains during exponential growth phase. The arrows between metabolites the direction of the reaction. The numbers accompanying the arrows indicate best-fit values of absolute metabolic fluxes. The large arrows indicate biomass formation fluxes required for cell synthesis determined from the specific growth rates
Paper: 13C-metabolic flux analysis of respiratory chain disrupted strain ΔndhF1 of Synechocystis sp. PCC 6803. Keisuke Wada, et al. Appl Biochem Biotechnol. 2025 Jan 15;197(5). PMC12065754, F4
Pathway figure: Metabolic flux distributions in the central metabolic pathways of the Ctrl and ΔndhF1 strains during exponential growth phase
